LCK (Homo sapiens): relations recorded in INOH
Pathway Commons derived these pairs by rule from the database's reactions. Any PMIDs belong to those reactions, and may not test the pair. Where INOH names a whole class, such as kinases, every member is listed, tested or not.

LCK changes the state of AKT1 [PMID 1374684, 1381348, 1652056, 2466336, 2833705, 7543144 and 186 more]; AKT2 [PMID 1374684, 1381348, 1652056, 2466336, 2833705, 7543144 and 152 more]; AKT3 [PMID 1374684, 1381348, 1652056, 2466336, 2833705, 7543144 and 147 more]; CD247 [PMID 1374684, 1381348, 2466336, 2833705, 7517665, 7543144 and 152 more]; CD28 [PMID 7568038, 8662792, 8673699, 14647476]; ZAP70 [PMID 7642520, 7781602, 7961936, 8520027, 8756661, 9685404 and 74 more].
LCK controls phosphorylation of AKT1 [PMID 8524413, 8617294, 8978681, 9065430, 9108028, 9109420 and 14 more]; AKT2 [PMID 15996891, 16303314]; AKT3 [PMID 15996891, 16303314]; CD247 [PMID 9047237, 12040176, 12522270, 15144186, 15343367, 15570572 and 25 more]; CD28 [PMID 7568038, 8673699, 14647476]; ZAP70 [PMID 7642520, 7781602, 7961936, 8756661, 9685404, 10037717 and 72 more].